Drug: Metrenperone (USAN/INN)
KEGG drug D05015

Properties:
- Formula: C24H26FN3O2
- Exact mass: 407.2009
- Mol weight: 407.4805

Efficacy:
- Antimyopathic (veterinary)

Targets:
- HTR2

Pathways of the targets:
- Neuroactive ligand-receptor interaction (hsa04080)
- Serotonergic synapse (hsa04726)

Classification:
- Target-based classification of drugs > G Protein-coupled receptors > Rhodopsin family > Serotonin > HTR2

Cross-references:
- CAS: 81043-56-3
- PubChem: 47206742
- LigandBox: D05015
- NIKKAJI: J33.110D
